Organism: Homo sapiens

Receptors in cell-cell communication lists:
1. TNF (Tumor necrosis factor): listed by HPMR (via LIANA); most lists have ligand and receptor the other way round

Ligand: TNFRSF1A
Protein name: Tumor necrosis factor receptor superfamily member 1A